Interleukin-2-mTORc1 Kinase Axis Defines the Signaling, Differentiation, and Metabolism of T Helper 1 and Follicular B Helper T Cells - PMID:26410627 - KRC
Organism: Mus musculus
Type: Gene Ontology causal activity model

Activities:
1. activity of Mtor [PMID 26410627]
   part of: T-helper 1 cell lineage commitment [PMID 26410627]

Gene products: Mtor